# N-formylmaleamate deformylase
EC 3.5.1.106
Class: Hydrolases > Acting on carbon-nitrogen bonds, other than peptide bonds > In linear amides
Systematic name: N-formylmaleamic acid amidohydrolase
Also called: NicD

Reaction
N-formylmaleamic acid + H2O = maleamate + formate

Reactions in KEGG
N-Formylmaleamic acid + H2O <=> Maleamate + Formate (R09126)

Substrates
N-formylmaleamic acid; H2O

Products
maleamate; formate

Pathways
Nicotinate and nicotinamide metabolism (map00760)
Metabolic pathways (map01100)
Microbial metabolism in diverse environments (map01120)

Comment
The reaction is involved in the aerobic catabolism of nicotinic acid.

Orthologs
N-formylmaleamate deformylase (nicD, K15357)

History
EC 3.5.1.106 created 2010

References
Jimenez JI et al. Deciphering the genetic determinants for aerobic nicotinic acid degradation: the nic cluster from Pseudomonas putida KT2440. Proc Natl Acad Sci U S A 105:11329-34 (2008) PMID:18678916
